MiR-199a-5p in smooth muscle differentiation and hypertrophy
MicroRNA MiR-199a-5p Regulates Smooth Muscle Cell Proliferation and Morphology by Targeting WNT2 Signaling Pathway. Ali Hashemi Gheinani, et al. J Biol Chem. 2015 Mar 13;290(11):7067-7086. PMC4358129, F11

Model of miR-199a-5p in smooth muscle differentiation and hypertrophy. Increased expression of miR-199a-5p in smooth muscle cells has two main consequences: it affects WNT signaling by down-regulating WNT2 and influences cytoskeleton remodeling. 1) Inhibition of the WNT signaling pathway leads to down-regulation of KLF4, a WNT-dependent repressor of both myocardin synthesis and transcription of SRF/myocardin (Myocd)-stimulated genes. The KLF4 decrease leads to elevation of myocardin levels; together with SRF, myocardin then induces genes encoding SM-specific and contractile proteins, including SM22, SM α-actin (ACTA2), SM myosin heavy chain (MYH11), and transforming growth factor-β1-induced transcript 1 (TGFB1I1). 2) MiR-199a-5p-regulated cytoskeleton remodeling activates actin-dependent MRTF-A, which translocates to the nucleus, associates with SRF, and stimulates expression of MYL9 and Id3. Id3 is a part of a regulatory network promoting smooth muscle differentiation. The resulting increase in synthesis of contractile and structural proteins leads to SMC hypertrophy.

Automatic matches of the figure's words to Homo sapiens gene names (unchecked): WNT2, AXIN2, CCND1, KLF4, SRF, ID3, MYL9, MYOCD, ACTA2, MYH11
